mepanipyrim
Mus musculus, Comparative Toxicogenomics Database, MeSH C104083

Interactions in context:
- [cyprodinil co-treated with mepanipyrim co-treated with pyrimethanil] results in increased expression of AIF1 protein (PMID 31939705)
- [cyprodinil co-treated with mepanipyrim co-treated with pyrimethanil] results in increased expression of BACE1 protein (PMID 31939705)
- [cyprodinil co-treated with mepanipyrim co-treated with pyrimethanil] results in increased expression of GFAP protein (PMID 31939705)
- [cyprodinil co-treated with mepanipyrim co-treated with pyrimethanil] results in decreased expression of NEP protein (PMID 31939705)

Effects on cell and tissue processes:
- [cyprodinil co-treated with mepanipyrim co-treated with pyrimethanil] results in increased positive regulation of cell population proliferation, in CA1 Region, Hippocampal, Neurons (PMID 31939705)
- [cyprodinil co-treated with mepanipyrim co-treated with pyrimethanil] results in increased positive regulation of cell size, in Dentate Gyrus, Astrocytes (PMID 31939705)
- [cyprodinil co-treated with mepanipyrim co-treated with pyrimethanil] results in increased positive regulation of cell size, in CA1 Region, Hippocampal, Astrocytes (PMID 31939705)
- [cyprodinil co-treated with mepanipyrim co-treated with pyrimethanil] results in increased positive regulation of microglial cell activation, in Dentate Gyrus, Microglia (PMID 31939705)
- [cyprodinil co-treated with mepanipyrim co-treated with pyrimethanil] results in increased positive regulation of microglial cell activation, in CA1 Region, Hippocampal, Microglia (PMID 31939705)
- [cyprodinil co-treated with mepanipyrim co-treated with pyrimethanil] results in increased positive regulation of microglial cell activation, in CA3 Region, Hippocampal, Microglia (PMID 31939705)
- [cyprodinil co-treated with mepanipyrim co-treated with pyrimethanil] results in increased positive regulation of microglial cell activation, in CA2 Region, Hippocampal, Microglia (PMID 31939705)
